Reaction: CDPglycerol + (Glycerophosphate)n <-> CMP + (Glycerophosphate)n (SABIO-RK)

Bacillus subtilis: CDP-glycerol glycerophosphotransferase (EC 2.7.8.12), tagF (P13485). Source: Purified, recombinant TagF protein from Bacillus subtilis 168 catalyzes the polymerization of glycerol phosphate onto a membrane acceptor in vitro (PMID 12637499).
  CDPglycerol + (Glycerophosphate)n => CMP + (Glycerophosphate)n; rate law Michaelis-Menten; recombinant; pH 7.5, 22 °C; concentration(CDPglycerol) 0.00015 to 0.0012 M, concentration((Glycerophosphate)n) 3.33 mg/ml, Km(CDPglycerol) 0.00034 ± 5e-05 M, concentration(unknown compound) 5e-08 M, kcat 0.2667 ± 0.1333 s^-1
  CDPglycerol + (Glycerophosphate)n => CMP + (Glycerophosphate)n; rate law Michaelis-Menten; recombinant; pH 7.5, 22 °C; concentration(unknown compound) 5e-08 M, concentration(CDPglycerol) 0.0012 M, kcat 0.3333 ± 0.01333 s^-1, concentration((Glycerophosphate)n) 0.1 to 1.5 mg/ml
Bacillus subtilis: CDP-glycerol glycerophosphotransferase (EC 2.7.8.12), tagF (P13485). Source: Two conserved histidine residues are critical to the function of the TagF-like family of enzymes (PMID 16141206).
  CDPglycerol + (Glycerophosphate)n => CMP + (Glycerophosphate)n; recombinant; pH 7.5, 22 °C; kcat/Km(CDPglycerol) 983.3 M^-1 s^-1, concentration(CDPglycerol) 0.00015 to 0.004 M, concentration((Glycerophosphate)n) 3.33 mg/ml, Km(CDPglycerol) 0.00023 M, kcat 0.2333 s^-1, concentration(unknown compound) 5e-08 M
  CDPglycerol + (Glycerophosphate)n => (Glycerophosphate)n + CMP
  (Glycerophosphate)n + CDPglycerol => CMP + (Glycerophosphate)n
  (Glycerophosphate)n + CDPglycerol => (Glycerophosphate)n + CMP
Bacillus subtilis: CDP-glycerol glycerophosphotransferase (EC 2.7.8.12), tagF (P13485). Source: The wall teichoic acid polymerase TagF is non-processive in vitro and amenable to study using steady state kinetic analysis (PMID 19520862).
  CDPglycerol + (Glycerophosphate)n => (Glycerophosphate)n + CMP; rate law Michaelis-Menten; recombinant; 30 °C; kcat/Km((Glycerophosphate)n) 9.4e+06 M^-1 s^-1, concentration(CDPglycerol) 0.0007 M, concentration(unknown compound) 2.5e-11 M, concentration((Glycerophosphate)n) 1e-06 to 3.2e-05 M, Km((Glycerophosphate)n) 3.4e-06 ± 6e-07 M
  (Glycerophosphate)n + CDPglycerol => CMP + (Glycerophosphate)n; rate law Sequential Bi Bi; recombinant; 30 °C; concentration(unknown compound) 2.5e-09 M, Km((Glycerophosphate)n) 2.6e-06 ± 1.4e-06 M, concentration((Glycerophosphate)n) 5e-07 to 8e-06 M, Km(CDPglycerol) 0.00018 ± 7.7e-05 M, kcat/Km(CDPglycerol) 4.8e+05 M^-1 s^-1, kcat 87 ± 8.4 s^-1, kcat/Km((Glycerophosphate)n) 3.4e+07 M^-1 s^-1, concentration(CDPglycerol) 0.0001 to 0.0016 M, unknown 0.6 ± 0.46
  CDPglycerol + (Glycerophosphate)n => (Glycerophosphate)n + CMP; rate law Competitive product inhibition; recombinant; 30 °C; Ki(CMP) 0.000182 ± 3.5e-05 M, concentration(CMP) 0 to 0.003 M, concentration((Glycerophosphate)n) 2e-06 M, concentration(CDPglycerol) 0.0001 to 0.0016 M, concentration(unknown compound) 2.5e-08 M
  (Glycerophosphate)n + CDPglycerol => CMP + (Glycerophosphate)n; rate law Noncompetitive product inhibition; recombinant; 30 °C; Ki(CMP) 0.000156 ± 3e-05 M, concentration(CMP) 0 to 0.001 M, concentration((Glycerophosphate)n) 1e-06 to 1.6e-05 M, concentration(CDPglycerol) 0.00018 M, unknown 0.23 ± 0.04, concentration(unknown compound) 2.5e-08 M